ModelSEED biochemistry: compounds

Vat Yellow 4 (cpd20800): formula C24H12O2, charge 0, mass 332.0; SMILES O=C1c2ccccc2-c2ccc3c4c(ccc1c24)-c1ccccc1C3=O; InChIKey ZTWQZJLUUZHJGS-UHFFFAOYSA-N; synonyms C.I. Vat Yellow 4; Dibenzo[b,def]chrysene-7,14-dione; KEGG C19545
Vinyl chloride-vinyl acetate copolymer (cpd20801): formula C6H9ClO2, charge 0; synonyms Pevikon; KEGG C19546
Vinylidene fluoride (cpd20802): formula C2H2F2, charge 0, mass 64.0; SMILES C=C(F)F; InChIKey BQCIDUSAKPWEOX-UHFFFAOYSA-N; synonyms 1,1-Difluoroethene; KEGG C19547
N-Vinyl-2-pyrrolidone (cpd20803): formula C6H9NO, charge 0, mass 111.0; SMILES C=CN1CCCC1=O; InChIKey WHNWPMSKXPGLAX-UHFFFAOYSA-N; synonyms 1-Ethenyl-2-pyrrolidinone; KEGG C19548
Vinyl toluene (cpd20804): formula C9H10, charge 0; KEGG C19549
Wollastonite (cpd20805): formula CaO3Si, charge 0; KEGG C19550
Xylenes (cpd20806): formula C8H10, charge 0; synonyms Xylene; KEGG C19551
Yellow AB (cpd20807): formula C16H13N3, charge 0, mass 247.0; SMILES Nc1ccc2ccccc2c1/N=N/c1ccccc1; InChIKey KLCDQSGLLRINHY-VHEBQXMUSA-N; synonyms 1-(2-Phenyldiazenyl)-2-naphthalenamine; KEGG C19552
Yellow OB (cpd20808): formula C17H15N3, charge 0, mass 261.0; SMILES Cc1ccccc1/N=N/c1c(N)ccc2ccccc12; InChIKey BWLVSYUUKOQICP-FMQUCBEESA-N; synonyms 1-[2-(2-Methylphenyl)diazenyl]-2-naphthalenamine; KEGG C19553
Acriflavinium chloride (cpd20809): KEGG C19554
Hematite (cpd20810): formula Fe2O3, charge 0; KEGG C19555
Tris(2-methyl-1-aziridinyl)phosphine oxide (cpd20811): formula C9H18N3OP, charge 0, mass 215.0; SMILES CC1CN1P(=O)(N1CC1C)N1CC1C; InChIKey AVUYXHYHTTVPRX-UHFFFAOYSA-N; synonyms Metepa; KEGG C19556
Treosulfan (cpd20812): formula C6H14O8S2, charge 0, mass 278.0; SMILES CS(=O)(=O)OC[C@H](O)[C@@H](O)COS(C)(=O)=O; InChIKey YCPOZVAOBBQLRI-WDSKDSINSA-N; KEGG C19557
(1aalpha,2beta,3alpha,11calpha)-1a,2,3,11c-Tetrahydro-6,11-dimethylbenzo[6,7]phenanthro[3,4-b]oxirene-2,3-diol (cpd20813): formula C20H18O3, charge 0, mass 306.0; SMILES Cc1c2ccccc2c(C)c2c3c(ccc12)[C@H](O)[C@@H](O)[C@H]1O[C@@H]31; InChIKey SZIWZGXOWBSPTO-ZGXWSNOMSA-N; KEGG C19559; reaction: NADPH + O2 + H+ + trans-3,4-Dihydro-3,4-dihydroxy-7,12-dimethylbenz[a]anthracene => H2O + NADP + (1aalpha,2beta,3alpha,11calpha)-1a,2,3,11c-Tetrahydro-6,11-dimethylbenzo[6,7]phenanthro[3,4-b]oxirene-2,3-diol (rxn16255)
Toluene diisocyanates (cpd20814): formula C9H6N2O2, charge 0; KEGG C19560
7-Hydroxymethyl-12-methylbenz[a]anthracene sulfate (cpd20816): formula C20H15O4S, charge -1, mass 352.0; SMILES Cc1c2ccccc2c(COS(=O)(=O)[O-])c2ccc3ccccc3c12; InChIKey WYUDBEMLROEPHR-UHFFFAOYSA-M; KEGG C19562; reaction: 3-phosphoadenylylsulfate + 7-Hydroxymethyl-12-methylbenz[a]anthracene <=> Adenosine 3-5-bisphosphate + H+ + 7-Hydroxymethyl-12-methylbenz[a]anthracene sulfate (rxn16281)
Ethyl tellurac (cpd20824): formula C20H40N4S8Te, charge 0; SMILES CCN(CC)C(=S)[S-].CCN(CC)C(=S)[S-].CCN(CC)C(=S)[S-].CCN(CC)C(=S)[S-].[TeH6+4]; InChIKey NIOPGADRXCTGRC-UHFFFAOYSA-J; KEGG C19570
Polymethylene polyphenyl isocyanate (cpd20825): KEGG C19571
Silica (cpd20826): formula O2Si, charge 0; synonyms Silica, amorphous; KEGG C19572
Styrene-acrylonitrile copolymer (cpd20827): formula C11H11N, charge 0; KEGG C19573
Styrene-butadiene copolymer (cpd20829): formula C12H14, charge 0; KEGG C19575
Zeolites (cpd20830): synonyms Zeolite; KEGG C19576
Fusarenone X (cpd20837): formula C17H22O8, charge 0, mass 354.0; SMILES CC(=O)O[C@@H]1[C@@H](O)[C@H]2O[C@@H]3C=C(C)C(=O)[C@@H](O)[C@]3(CO)[C@@]1(C)[C@@]21CO1; InChIKey XGCUCFKWVIWWNW-UWKSZNKUSA-N; synonyms Fusarenon-X; KEGG C19583
Aflatoxicol (cpd20838): formula C17H14O6, charge 0, mass 314.0; SMILES COc1cc2c(c3oc(=O)c4c(c13)CCC4O)[C@@H]1C=CO[C@@H]1O2; InChIKey WYIWLDSPNDMZIT-HCHDMBJTSA-N; synonyms AFL; KEGG C19584
Aflatoxin Q1 (cpd20839): formula C17H12O7, charge 0, mass 328.0; SMILES COc1cc2c(c3oc(=O)c4c(c13)[C@@H](O)CC4=O)[C@@H]1C=CO[C@@H]1O2; InChIKey GYNOTJLCULOEIM-XKRJZGAWSA-N; KEGG C19585; reaction: NADPH + O2 + H+ + Aflatoxin B1 => H2O + NADP + Aflatoxin Q1 (rxn16241)
Aflatoxin P1 (cpd20841): formula C16H9O6, charge -1, mass 298.0; SMILES O=C1CCc2c1c(=O)oc1c3c(cc([O-])c21)O[C@H]1OC=C[C@@H]31; InChIKey NRCXNPKDOMYPPJ-HYORBCNSSA-M; synonyms AFP1; KEGG C19587
Aflatoxin-M1-8,9-epoxide (cpd20847): formula C17H12O8, charge 0, mass 344.0; SMILES COc1cc2c(c3oc(=O)c4c(c13)CCC4=O)[C@@]1(O)[C@@H](O2)O[C@@H]2O[C@@H]21; InChIKey XRWIIRKFSUFIPZ-HJWJTTGWSA-N; KEGG C19594; reaction: NADPH + O2 + H+ + Aflatoxin M1 => H2O + NADP + Aflatoxin-M1-8,9-epoxide (rxn16243)
Aflatoxin B1-endo-8,9-epoxide (cpd20848): formula C17H12O7, charge 0, mass 328.0; SMILES COc1cc2c(c3oc(=O)c4c(c13)CCC4=O)[C@H]1[C@@H](O2)O[C@H]2O[C@H]21; InChIKey KHBXRZGALJGBPA-NQZOLGFYSA-N; KEGG C19595; reaction: NADPH + O2 + H+ + Aflatoxin B1 => H2O + NADP + Aflatoxin B1-endo-8,9-epoxide (rxn16244)
Polyurethane foam (cpd20851): synonyms Polyurethane foams; KEGG C19598
Sodium diethyldithiocarbamate (cpd20852): formula C5H10NNaS2, charge 0; SMILES CCN(CC)C(=S)[S-].[Na+]; InChIKey IOEJYZSZYUROLN-UHFFFAOYSA-M; synonyms Ditiocarb sodium; KEGG C19599
Calcium salicylate (cpd20853): formula C14H10CaO6, charge -2; SMILES O=C([O-]->[Ca]<-[O-]C(=O)c1ccccc1O)c1ccccc1O; InChIKey PAIWCBLALQZCQN-UHFFFAOYSA-L; KEGG C19600
Theobromine, calcium salt (cpd20854): formula C14H18CaN8O4, charge 0; SMILES Cn1cnc2c1c(=O)[nH]c(=O)n2C.Cn1cnc2c1c(=O)[nH]c(=O)n2C.[CaH2]; InChIKey UYXPAOWBZOBCRM-UHFFFAOYSA-N; synonyms 3,7-Dihydro-3,7-dimethyl-1H-purine-2,6-dione, calcium salt; KEGG C19601
4-(Methylnitrosamino)-1-(1-oxido-3-pyridinyl)-1-butanone (cpd20855): formula C10H13N3O3, charge 0, mass 223.0; SMILES CN(CCCC(=O)c1ccc[n+]([O-])c1)N=O; InChIKey KRRWRVSPMYAJPF-UHFFFAOYSA-N; synonyms 4-(Methylnitrosamino)-1-(3-pyridyl-N-oxide)-1-butanone; NNK-N-oxide; KEGG C19602; reaction: NNK (carcinogen) <=> 4-(Methylnitrosamino)-1-(1-oxido-3-pyridinyl)-1-butanone (rxn16266)
4-(Methylnitrosamino)-1-(3-pyridyl-N-oxide)-1-butanol (cpd20856): formula C10H15N3O3, charge 0, mass 225.0; SMILES CN(CCCC(O)c1ccc[n+]([O-])c1)N=O; InChIKey DKBKTKUNVONEGX-UHFFFAOYSA-N; synonyms NNAL-N-oxide; KEGG C19603; reaction: 4-(Methylnitrosamino)-1-(3-pyridyl)-1-butanol <=> 4-(Methylnitrosamino)-1-(3-pyridyl-N-oxide)-1-butanol (rxn16267)
4-(Methylnitrosamino)-1-(3-pyridyl)-1-butanol glucuronide (cpd20858): formula C16H22N3O8, charge -1, mass 385.0; SMILES CN(CCCC(O[C@@H]1O[C@H](C(=O)[O-])[C@@H](O)[C@H](O)[C@H]1O)c1cccnc1)N=O; InChIKey KNPUXTWHFSLCDT-BBYIEOQPSA-M; synonyms NNAL-O-glucuronide; KEGG C19605; reaction: UDPglucuronate + 4-(Methylnitrosamino)-1-(3-pyridyl)-1-butanol <=> UDP + H+ + 4-(Methylnitrosamino)-1-(3-pyridyl)-1-butanol glucuronide (rxn16263)
NNAL-N-glucuronide (cpd20859): formula C16H23N3O8, charge 0, mass 385.0; SMILES CN(CCCC(O)c1ccc[n+]([C@@H]2O[C@H](C(=O)[O-])[C@@H](O)[C@H](O)[C@H]2O)c1)N=O; InChIKey VSVYJUYJFLYYSI-UKOUFMKDSA-N; KEGG C19606; reaction: UDPglucuronate + 4-(Methylnitrosamino)-1-(3-pyridyl)-1-butanol <=> UDP + NNAL-N-glucuronide (rxn16264)
trans-5,6-Dihydro-5,6-dihydroxy-7,12-dimethylbenz[a]anthracene (cpd20860): formula C20H18O2, charge 0, mass 290.0; SMILES Cc1c2c(c(C)c3ccccc13)[C@H](O)[C@@H](O)c1ccccc1-2; InChIKey SGVWCDYKBWRHKJ-PMACEKPBSA-N; synonyms trans-DMBA-5,6-dihydrodiol; KEGG C19607; reaction: trans-5,6-Dihydro-5,6-dihydroxy-7,12-dimethylbenz[a]anthracene => H2O + 7,12-Dimethylbenz[a]anthracene 5,6-oxide (rxn16280)
Ferritin (cpd20861): KEGG C19608; reaction: Fe+3 + Apoferritin <=> Ferritin (rxn16259)
Nickel(2+) (cpd20862): formula Ni, charge 2, mass 59.0; synonyms NICKEL (II) ION; Ni(2+); Ni(II); Ni++; Ni+2; Ni2+; NiII; Nickel; KEGG C00291, C19609; MetaCyc NI+2; ChEBI 49786; BiGG ni2; obsolete
Manganese(2+) (cpd20863): formula Mn, charge 2, mass 55.0; SMILES [Mn+2]; InChIKey WAEMQWOKJMHJLA-UHFFFAOYSA-N; synonyms MANGANESE (II) ION; Manganese; Mn(2+); Mn(II); Mn(II) (incorrect); Mn++; Mn+2; Mn2+; KEGG C19610; MetaCyc MN+2; ChEBI 29035; BiGG mn2; obsolete
Coriose (cpd20865): formula C7H14O7, charge 0, mass 210.0; SMILES O=C([C@H](O)CO)[C@H](O)[C@H](O)[C@H](O)CO; InChIKey INYHXAFWZQXELF-FNKGTGPASA-N; synonyms D-altro-3-Heptulose; KEGG C19612
Juvenile hormone I (cpd20866): formula C18H30O3, charge 0, mass 294.0; SMILES CC/C(=C\CC/C(C)=C/C(=O)OC)CC[C@H]1O[C@@]1(C)CC; InChIKey RQIDGZHMTWSMMC-TZNPKLQUSA-N; synonyms (10R,11S)-(+)-Juvenile hormone I; (10R,11S)-Juvenile hormone I; (E,E)-cis-Juvenile hormone I; 10,11-Epoxy-7-ethyl-3,11-dimethyl-trans,trans-2,6-tridecadienoic acid methyl ester; C18-Juvenile hormone; Cecropia juvenile hormone; JH I; Methyl (2E,6E,10Z)-10,11-epoxy-3,11-dimethyl-7-ethyl-2,6-tridecadienoate; KEGG C19613; MetaCyc CPD-17897; ChEBI 83641; reaction: H2O + Juvenile hormone I <=> H+ + Methanol + (2E,6E)-10R,11S-(oxiranyl)-7-ethyl-3,11-dimethyl-2,6-tridecadienoate (rxn44420)
(+)-Germacrene D (cpd20872): formula C15H24, charge 0, mass 204.0; SMILES C=C1/C=C/[C@@H](C(C)C)CC/C(C)=C/CC1; InChIKey GAIBLDCXCZKKJE-RGZOGPIRSA-N; synonyms (1E,5E,7betaH)-germacra-1(10),4(15),5-triene; (1E,5E,7xi)-germacra-1(10),4(15),5-triene; (1E,6E)-1-methyl-5-methylidene-8-(propan-2-yl)cyclodeca-1,6-diene; (1E,6E,8R)-1-methyl-5-methylidene-8-(propan-2-yl)cyclodeca-1,6-diene; Germacren D; germacrene D; KEGG C19619; MetaCyc CPD-9370; ChEBI 49045, 49046; reaction: Farnesyldiphosphate => PPi + (+)-Germacrene D (rxn16402)
Diketone (cpd20879): KEGG C19630; reaction: Ketone <=> Diketone (rxn16311)
Kojibiose (cpd20881): formula C12H22O11, charge 0, mass 342.0; SMILES O=C[C@H](O[C@H]1O[C@H](CO)[C@@H](O)[C@H](O)[C@H]1O)[C@@H](O)[C@H](O)[C@H](O)CO; InChIKey PZDOWFGHCNHPQD-OQPGPFOOSA-N; synonyms 2-O-alpha-D-Glucopyranosyl-D-glucose; a-Kojibiosyldiglyceride; KEGG C19632, G00404
Maltulose (cpd20882): formula C12H22O11, charge 0, mass 342.0; SMILES O=C(CO)[C@@H](O)[C@H](O[C@H]1O[C@H](CO)[C@@H](O)[C@H](O)[C@H]1O)[C@H](O)CO; InChIKey PFCRQPBOOFTZGQ-RGXJTGTOSA-N; synonyms 4-O-alpha-D-Glucopyranosyl-D-fructose; KEGG C19633
Melibiulose (cpd20883): formula C12H22O11, charge 0, mass 342.0; SMILES O=C(CO)[C@@H](O)[C@H](O)[C@H](O)CO[C@H]1O[C@H](CO)[C@H](O)[C@H](O)[C@H]1O; InChIKey RJPPRBMGVWEZRR-IYDDCBTQSA-N; synonyms 6-O-alpha-D-Galactopyranosyl-D-fructose; KEGG C19634
Scillabiose (cpd20884): formula C12H22O10, charge 0, mass 326.0; SMILES C[C@H](O)[C@H](O[C@@H]1O[C@H](CO)[C@@H](O)[C@H](O)[C@H]1O)[C@@H](O)[C@@H](O)C=O; InChIKey XAVVYCXXDSHXNS-ULUQPUQLSA-N; synonyms 6-Deoxy-4-O-beta-D-glucopyranosyl-L-mannose; KEGG C19635
Coenzyme M (cpd20886): formula C4H8O6S4, charge -2, mass 282.0; SMILES O=S(=O)([O-])CCSSCCS(=O)(=O)[O-]; InChIKey BYUKOOOZTSTOOH-UHFFFAOYSA-L; synonyms 2,2'-Dithiodiethanesulfonic acid; KEGG C19637; BiGG com
5alpha-Gonane (cpd20887): formula C17H28, charge 0, mass 232.0; SMILES C1CC[C@H]2[C@H](C1)CC[C@@H]1[C@@H]2CC[C@@H]2CCC[C@H]21; InChIKey UACIBCPNAKBWHX-YTLBIWTGSA-N; KEGG C19638
Gonane (cpd20888): formula C17H28, charge 0, mass 232.0; SMILES C1CC[C@H]2C(C1)CC[C@H]1[C@@H]3CCC[C@H]3CC[C@@H]12; InChIKey UACIBCPNAKBWHX-CTBOZYAPSA-N; synonyms 18-Norestrane; KEGG C19639
5beta-Gonane (cpd20889): formula C17H28, charge 0, mass 232.0; SMILES C1CC[C@H]2[C@@H](C1)CC[C@@H]1[C@@H]2CC[C@@H]2CCC[C@H]21; InChIKey UACIBCPNAKBWHX-ROIMOXLHSA-N; KEGG C19640
Estrane (cpd20890): formula C18H30, charge 0, mass 246.0; SMILES C[C@@]12CCC[C@H]1[C@@H]1CCC3CCCC[C@@H]3[C@H]1CC2; InChIKey GRXPVLPQNMUNNX-MHJRRCNVSA-N; synonyms 19-Norandrostane; KEGG C19641; MetaCyc CPD-25275
5beta-Cholanic acid (cpd20891): formula C24H39O2, charge -1, mass 360.0; SMILES C[C@H](CCC(=O)[O-])[C@H]1CC[C@H]2[C@@H]3CC[C@@H]4CCCC[C@]4(C)[C@H]3CC[C@]12C; InChIKey RPKLZQLYODPWTM-LVVAJZGHSA-M; synonyms 5beta-cholan-24-oate; 5beta-cholanate; Ursocholanic acid; ursocholanate; ursocholanic acid; KEGG C19642; MetaCyc CPD-23242
Scillarenin (cpd20892): formula C24H32O4, charge 0, mass 384.0; SMILES C[C@]12CC[C@H](O)C=C1CCC1C2CC[C@]2(C)[C@@H](c3ccc(=O)oc3)CC[C@]12O; InChIKey OVUOVMIMOCJILI-XFPCGWMYSA-N; synonyms 3beta,14-Dihydroxy-14beta-bufa-4,20,22-trienolide; KEGG C19643